phosphoribulokinase (PRK, UniProt P25697)

Organism: Arabidopsis thaliana
EC: 2.7.1.19

Function
Phosphoribulokinase is an enzyme in the chloroplast that catalyzes a reaction in the Calvin-Benson Cycle of photosynthesis whereby D-ribulose 5-phosphate is converted into D-ribulose-1,5-bisphosphate.

Reactions catalysed
D-Ribulose 5-phosphate + Adenosine triphosphate => D-ribulose-1,5-bisphosphate + Adenosine 3',5'-diphosphate + 2 Hydrogen Ion
D-Ribulose 5-phosphate + Adenosine triphosphate <=> Adenosine diphosphate + D-ribulose-1,5-bisphosphate + Hydrogen Ion